Schematic diagram depicting the possible pathways in which NO modulates collagen type I gene expression to affect fibrosis
Modulation of Fibrosis in Systemic Sclerosis by Nitric Oxide and Antioxidants. Audrey Dooley, et al. Cardiol Res Pract. 2012;2012:521958. PMC3206384, Figure 1

Schematic diagram depicting the possible pathways in which NO modulates collagen type I gene expression to affect fibrosis. In the first hypothesis (1), the rapid reaction between NO and O2.− leads to decreased NO bioavailability. NO regulation by ADMA may also occur. NO normally can directly activate transcription factors such as NFκB, SP-1, and AP-1 to inhibit collagen gene expression. The second possibility (2) is that NO normally by activating the protective stress enzyme HO-1 can negatively modulate the NADPH oxidase pathway. In fibrosis, activation of the NADPH oxidase pathway has been shown to increase collagen synthesis and myofibroblast differentiation. The third plausible pathway (3) is that there is signalling crosstalk following TGF-β binding to a receptor. Signal pathways potentially important here include the MAP kinase JNK. This would synergise with the Smad signalling pathway and decrease the activation of downstream TGF-β-dependent genes. Alternatively, NO could enhance the proteasomal degradation of SMAD. In the fourth pathway (4), NO indirectly exerts its effects by modulating oxidative stress through upregulation of antioxidant/redox defence genes such as Nrf2 leading to regulation of the extracellular matrix.
